FADS2: innate immunity interactions
Curated in InnateDB. Organism: Homo sapiens.

- FADS2 interacts with CLN3 (physical association). coimmunoprecipitation, epithelial cell, neuroblastoma cell line, PMID 23464991; affinity chromatography technology, PMID 23464991